# Shprintzen-Goldberg syndrome
KEGG disease H00659
Category: Congenital malformation

Shprintzen-Goldberg syndrome (SGS) is a group of disorders characterized by craniosynostosis, neurologic abnormalities, and Marfanoid findings. It is a condition that involves skeletal changes and cardiovascular anomalies.

Genes:
- SKI (SKI proto-oncogene)

Classification:
- Human diseases in ICD-11 classification > 20 Developmental anomalies > Multiple developmental anomalies or syndromes > LD28  Syndromes with connective tissue involvement as a major feature

Comment:
- For closely related Marfan syndrome, see H00653.

Cross-references:
- ICD-11: LD28.0Y
- MeSH: C537328
- OMIM: 182212

References:
- Greally MT. Shprintzen-Goldberg Syndrome GeneReviews (1993)
- Sood S et al. Mutation in fibrillin-1 and the Marfanoid-craniosynostosis (Shprintzen-Goldberg) syndrome. Nat Genet 12:209-11 (1996) PMID:8563763
- Kosaki K et al. Molecular pathology of Shprintzen-Goldberg syndrome. Am J Med Genet A 140:104-8; author reply 109-10 (2006) doi:10.1002/ajmg.a.31006
- Greally MT et al. Shprintzen-Goldberg syndrome: a clinical analysis. PMID:9508238
- Doyle AJ et al. Mutations in the TGF-beta repressor SKI cause Shprintzen-Goldberg syndrome with aortic aneurysm. Nat Genet 44:1249-54 (2012) doi:10.1038/ng.2421
